Ortholog: SUR7 family protein
KEGG ortholog K27385
Symbol: SUR7

## Genes in model organisms
* Saccharomyces cerevisiae (budding yeast): FMP45, SUR7, YNL194C
